Text mining of the figure suggests these Homo sapiens genes: ACY1, CIT, MTOR

Caption: Mechanistic features of synergy between IACS and STN. IACS treatment inhibits mitochondrial complex I and ATP generation by the electron transport chain (ETC), resulting in activation of AMPK, inhibition of mTOR, MAPK, and FA synthesis. IACS treatment also decreases acetyl CoA (Ac-CoA) uptake into FA synthesis, but increases its uptake into HMGCoA synthesis and activates mevalonate (MEV) pathway. This in turn activates RAS-mediated AKT. STN inhibits HMGCR, resulting in the inhibition of MEV pathway and AKT. Combination of IACS with STN starves inhibits FA-dependent BRAFV600E mutant melanoma cells by inhibition of FA and MEV pathways as well as MAPK and AKT pro-survival pathways
Paper: Combined inhibition of HMGCoA reductase and mitochondrial complex I induces tumor regression of BRAF inhibitor-resistant melanomas. Evelyn de Groot, et al. Cancer Metab. 2022;10:6. PMC8862475, F7
Pathway figure: Combined inhibition of HMGCoA reductase and mitochondrial complex I induces tumor regression of BRAF inhibitor-resistant melanomas
